ARNTL: innate immunity interactions
Curated in InnateDB. Organism: Homo sapiens.

ARNTL interacts with HIF1A (physical association). two hybrid, PMID 25416956
ARNTL interacts with MTNR1B (physical association; MTNR1B dna). chromatin immunoprecipitation assay, myometrial cell, myometrium, PMID 25939854